Heme O biosynthesis in Staphylococcus aureus (strain JH1)

Class: Porphyrin-containing compound metabolism

Sub-pathway: heme O from protoheme
Step 1 of 1: Protoheme IX farnesyltransferase, gene ctaB (SaurJH1_1198), UniProt A6U0T4, EC 2.5.1.141
  heme b + (2E,6E)-farnesyl diphosphate + H2O = Fe(II)-heme o + diphosphate [RHEA:28070]
  Location: Cell membrane; Multi-pass membrane protein
  Evidence for the pathway: by sequence model
